UDP-N-acetyl-D-mannosaminuronic acid dehydrogenase
KEGG ortholog K02472
Symbol: wecC
EC: 1.1.1.336

Reactions catalysed
* UDP-N-acetyl-D-mannosamine + 2 NAD+ + H2O <=> UDP-N-acetyl-D-mannosaminouronate + 2 NADH + 2 H+ (R03317)

Pathways
* O-Antigen nucleotide sugar biosynthesis (map00541)
* Metabolic pathways (map01100)
* Biosynthesis of nucleotide sugars (map01250)
* Two-component system (map02020)
* Biofilm formation - Vibrio cholerae (map05111)

Modules
* UDP-ManNAcA biosynthesis, UDP-GlcNAc => UDP-ManNAcA (M01014)

Functional classification
* Enzymes > 1. Oxidoreductases > 1.1  Acting on the CH-OH group of donors > 1.1.1  With NAD+ or NADP+ as acceptor > 1.1.1.336  UDP-N-acetyl-D-mannosamine dehydrogenase

Genes in model organisms
* Escherichia coli K-12 MG1655: wecC

Cross-references
* COG: COG0677

References
* Namboori SC and Graham DE. Acetamido sugar biosynthesis in the Euryarchaea. J Bacteriol 190:2987-96 (2008) PMID:18263721
